MNXR154861: Beta-Galactosidase, Lysosomal

Reaction: GD1b (homo sapiens) (MNXM1103865) + H2O (WATER) = GD2 (homo sapiens) (MNXM11646) + D-Galactose (MNXM1364488)
Not balanced or not checked.

The same reaction in each source database:
- BiGG BGAL3l (Beta-Galactosidase, Lysosomal): D-Galactose + GD2 (homo sapiens) = H2O H2O + GD1b (homo sapiens)
